Reaction: UTP (MNXM1101474) + a sugar 1-phosphate (MNXM96986) = diphosphate (MNXM11) + a UDP-monosaccharide (MNXM5982)
Not balanced or not checked.
Compounds:
- UTP (MNXM1101474; chebi:46398), C9H11N2O15P3, charge -4, SMILES O=C1C=CN([C@@H]2O[C@H](COP(=O)([O-])OP(=O)([O-])OP(=O)([O-])[O-])[C@@H](O)[C@H]2O)C(=O)N1
- a sugar 1-phosphate (MNXM96986; metacycM:Sugar-1-Phosphate), H3O4P*, charge -2, SMILES [H][*]([H])([H])OP(=O)([O-])[O-]
- diphosphate (MNXM11; chebi:33019), HO7P2, charge -3, SMILES [H]OP(=O)([O-])OP(=O)([O-])[O-]
- a UDP-monosaccharide (MNXM5982; chebi:140359), C9H11N2O12P2*, charge -2, SMILES [*]OP(=O)([O-])OP(=O)([O-])OC[C@H]1O[C@@H](N2C=CC(=O)NC2=O)[C@H](O)[C@@H]1O

The same reaction in each source database:
- MetaCyc: UTP + a sugar 1-phosphate + H+ <=> diphosphate + a UDP-sugar
- ModelSEED: UTP + Sugar-1-Phosphate = PPi + H+ + UDP-sugar

Names: UTP-monosaccharide-1-phosphate uridylyltransferase; 2.7.7.64-RXN.c; PsUSP; UDP-sugar pyrophosphorylase
EC numbers: 2.7.7.64 (UTP-monosaccharide-1-phosphate uridylyltransferase)
Source identifiers: MetaCyc 2.7.7.64-RXN, ModelSEED rxn17712
MetaNetX MNXR115216
